# 2-heptyl-3-hydroxy-4(1H)-quinolone synthase
KEGG ortholog K17940
Symbol: pqsH
EC: 1.14.13.182

## Reactions catalysed
- 2-Heptyl-4(1H)-quinolone + NADH + H+ + Oxygen <=> 2-Heptyl-3-hydroxy-quinolone + NAD+ + H2O (R10467)

## Pathways
- Phenazine biosynthesis (map00405)
- Metabolic pathways (map01100)
- Biosynthesis of secondary metabolites (map01110)
- Quorum sensing (map02024)
- Biofilm formation - Pseudomonas aeruginosa (map02025)

## Modules
- PQS (Pseudomonas quinolone signal) biosynthesis, anthranilate (+ octanoyl-CoA) => HHQ => PQS (M01065)

## Functional classification
- Enzymes > 1. Oxidoreductases > 1.14  Acting on paired donors, with incorporation or reduction of molecular oxygen > 1.14.13  With NADH or NADPH as one donor, and incorporation of one atom of oxygen into the other donor > 1.14.13.182  2-heptyl-3-hydroxy-4(1H)-quinolone synthase

## Genes in model organisms
- Pseudomonas aeruginosa PAO1: pqsH

## Cross-references
- RN: R10467
- COG: COG0654

## References
- Schertzer JW et al. Oxygen levels rapidly modulate Pseudomonas aeruginosa social behaviours via substrate limitation of PqsH. Mol Microbiol 77:1527-38 (2010) doi:10.1111/j.1365-2958.2010.07303.x
